PKDREJ (Homo sapiens): relations recorded in Comparative Toxicogenomics Database
Gene-to-gene relations here were derived automatically, often by joining two papers through a shared chemical. They need not mean that one gene acts on the other.

PKDREJ has its state changed by CXCL8 [PMID 25435355, 28238931]; HSPA1A [PMID 25435355, 31730894].
PKDREJ is affected by Aflatoxin B2 alpha [PMID 30157460]; Arsenic [PMID 25304211]; aristolochic acid A [PMID 33212167]; benzo[a]pyrene [PMID 25435355, 27901495]; iron dichloride [PMID 35984750].